Caption: Overview of the strategies applied in the secretory pathway engineering [, , ]. Exported mRNA from nucleus was co-translated and translocated into ER. The ER membrane was engineered by deleting PAH1 gene and direct the phospholipid acid for the synthesis of ER. PA, phospholipid acid; DAG, diacylglycerol; TAG, triacylglycerol; LD, lipid droplet; ERV29, ER exit receptor
Paper: Engineering heterologous enzyme secretion in Yarrowia lipolytica. Weigao Wang, et al. Microb Cell Fact. 2022;21:134. PMC9252082, F5
Pathway figure: Engineering heterologous enzyme secretion in Yarrowia lipolytica
